A biosynthetic gene cluster
Organism: Streptomyces sp. (NCBI taxon 1931)
Biosynthetic class: PKS
Locus: MG601230.1
Annotation: completeness unknown, quality questionable.

Genes, in cluster order
may1 (AVO00800.1; 550 aa, + strand): May1. predicted role: transport
may2 (AVO00801.1; 158 aa, - strand): May2
may3 (AVO00802.1; 266 aa, - strand): May3. predicted role: biosynthetic, additional
may4 (AVO00803.1; 295 aa, - strand): May4. predicted role: biosynthetic, additional; domains Abhydrolase_6
may5 (AVO00804.1; 470 aa, - strand): May5
may6 (AVO00805.1; 253 aa, - strand): May6. predicted role: biosynthetic, additional
may7 (AVO00806.1; 373 aa, - strand): May7. predicted role: biosynthetic, additional; domain order Aminotran_5
may8 (AVO00807.1; 504 aa, - strand): May8. predicted role: biosynthetic, additional
may9 (AVO00808.1; 331 aa, - strand): May9. predicted role: biosynthetic, additional; domain order NAD_binding_4
may10 (AVO00809.1; 288 aa, - strand): May10. predicted role: biosynthetic, additional; domains NTP_transf_3
may11 (AVO00810.1; 536 aa, - strand): May11. predicted role: biosynthetic, additional
may12 (AVO00811.1; 313 aa, - strand): May12. predicted role: biosynthetic, additional; domain order Polyketide_cyc2
may13 (AVO00812.1; 262 aa, - strand): May13. predicted role: biosynthetic, additional; domain order PKS_KR
may14 (AVO00813.1; 117 aa, - strand): May14. predicted role: biosynthetic, additional; domain order ACP
may15 (AVO00814.1; 404 aa, - strand): May15. predicted role: biosynthetic; domain order PKS_KS(Iterative-KS)
may16 (AVO00815.1; 423 aa, - strand): May16. predicted role: biosynthetic; domain order PKS_KS(Iterative-KS)
may17 (AVO00816.1; 109 aa, - strand): May17. predicted role: biosynthetic, additional
may18 (AVO00817.1; 224 aa, - strand): May18. predicted role: regulatory
may19 (AVO00818.1; 235 aa, - strand): May19
may20 (AVO00819.1; 159 aa, - strand): May20
may21 (AVO00820.1; 379 aa, - strand): May21. predicted role: biosynthetic, additional; domains MGT
may22 (AVO00821.1; 308 aa, - strand): May22. predicted role: biosynthetic, additional; domains RmlD_sub_bind

References: PMID 29515228

This cluster makes mayamycin (MIBiG BGC0001661).

Compounds
mayamycin: C26H25NO7, 463.1631 Da; SMILES CN[C@@H]1C[C@@H](O[C@H](C)[C@H]1O)C1=C(O)C2=C(C(=O)C3=CC=CC(O)=C3C2=O)C2=C(O)C=C(C)C=C12; bioactivity: antibacterial; database ids npatlas:NPA01659